STAMBP: innate immunity interactions
Curated in InnateDB. Organism: Homo sapiens.

- STAMBP interacts with BCL6 (physical association; STAMBP dna). chromatin immunoprecipitation assay, germinal center B cell, tonsil, PMID 19965633